FAM8A1 (Homo sapiens): relations recorded in Comparative Toxicogenomics Database
Gene-to-gene relations here were derived automatically, often by joining two papers through a shared chemical. They need not mean that one gene acts on the other.

FAM8A1 has its expression controlled by TGFB1 [PMID 30165855].
FAM8A1 is affected by 17beta-estradiol [PMID 30165855]; 5-aza-2'-deoxycytidine [PMID 19194470]; 5-azacytidine [PMID 19194470]; FR900359 [PMID 37730182]; Lactic Acid [PMID 30851411]; aflatoxin B1 [PMID 27153756]; aflatoxin M1 [PMID 30928695]; aristolochic acid A [PMID 33212167]; butanal [PMID 26079696]; caffeine [PMID 35688186]; cyclosporin A [PMID 25562108]; lead(0) [PMID 28903495]; perfluorooctane-1-sulfonic acid [PMID 27153767]; silicon dioxide [PMID 25895662]; urethane [PMID 28818685]; valproic acid [PMID 25979313].